Relations of Homo sapiens ZNF826P in Comparative Toxicogenomics Database, through Pathway Commons
Gene-to-gene relations here were derived automatically, often by joining two papers through a shared chemical. They need not mean that one gene acts on the other.

ZNF826P has its expression controlled by NOG [PMID 27188386].
ZNF826P is affected by all-trans-retinoic acid [PMID 21934132]; arsenite(3-) [PMID 23974009]; benzo[a]pyrene [PMID 27901495]; dorsomorphin [PMID 27188386]; formaldehyde [PMID 27664576]; nickel sulfate [PMID 22714537]; phenylmercury acetate [PMID 26272509, 27188386]; sunitinib [PMID 31533062]; valproic acid [PMID 23179753, 26272509, 27188386, 28001369].